# heme exporter protein C
KEGG ortholog K02195
Symbol: ccmC

Pathways
  ABC transporters (map02010)

Functional classification
  KEGG Orthology (KO) > Brite Hierarchies > Protein families: signaling and cellular processes > Transporters
  Transporters > ABC transporters, prokaryotic type > ABC-2 type and other transporters > Heme transporter

Genes in model organisms
  Escherichia coli K-12 MG1655: ccmC
  Pseudomonas aeruginosa PAO1: ccmC

Cross-references
  COG: COG0755
  GO: 0015232
  TC: 9.B.14.2

References
  Thony-Meyer L et al. Escherichia coli genes required for cytochrome c maturation. J Bacteriol 177:4321-6 (1995) PMID:7635817
